15-acetyldeoxynivalenol
Mus musculus, Comparative Toxicogenomics Database, MeSH C046760

15-acetyldeoxynivalenol results in increased expression of mRNA:
- Ccl2, Ccl7, Cxcl2, Il1b, Il6, Tnf (PMID 24793808)
- Il2 (PMID 8560498)
- Ptgs2 (PMID 14514436)

15-acetyldeoxynivalenol affects the secretion of protein:
- Il2, Il4, Il5 (PMID 8560498)

15-acetyldeoxynivalenol results in increased expression of protein:
- Cck (PMID 24385417)
